Automatic matches of the figure's words to Homo sapiens gene names (unchecked): MAP1B, CTNNB1, SMAD4, APC, GSK3B

Caption: Transforming growth factor-β (TGFβ) ligand binding causes heterodimerization of type I and type II receptors. The type II receptor then activates the type I receptor by phosphorylation. The type I receptor then phosphorylates R-Smads, which transduce the signal into the nucleus via a co-Smad, Smad4. The R-Smad/Smad4 complex binds to various developmentally regulated transcription factors to direct gene expression. Wnt binding to the Frizzled receptor leads to phosphorylation of Dishevelled. Phosphorylated Dishevelled prevents the formation of the Apc (adenomatous polyposis coli)-Axin-Conducin-Gsk3β (glycogen synthase kinase 3β) complex, which, in the absence of Wnt, signals the degradation of β-catenin. By contrast, binding of Wnt to Frizzled receptors stabilizes cytoplasmic β-catenin, which complexes with lymphoid enhancer-binding factor/T-cell factor (Lef/Tcf) transcription factors and initiates transcription of Wnt-responsive genes. The Wnt pathway can also modulate cytoskeletal dynamics. In the absence of Wnt signalling, Gsk3β phosphorylates the microtubule-associated protein 1b (Map1b), thereby destabilizing microtubule bundles. Wnt signalling inhibits Gsk3β to maintain a stable microtubular network. Ub, ubiquitination.
Paper: WNTS AND TGFβ IN SYNAPTOGENESIS: OLD FRIENDS SIGNALLING AT NEW PLACES. Mary Packard, et al. Nat Rev Neurosci. ;4(2):113-120. PMC3503525, F1
Pathway figure: WNTS AND TGFB IN SYNAPTOGENESIS: OLD FRIENDS SIGNALLING AT NEW PLACES
